Free fatty acid receptors
Organism: Homo sapiens
Source: GPCRdb, subfamily

Members (5):
FFAR1, FFAR2, FFAR3, FFAR4, GPR42